a cis,cis-delta15,33-3-hydroxyC52:2-[acp] (cpd28404) in ModelSEED biochemistry

formula C66H124N3O10PR2S, charge 0; SMILES *[NH2+][C@@H](COP(=O)([O-])OCC(C)(C)[C@@H](O)C(=O)NCCC(=O)NCCSC(=O)C[C@H](O)CCCCCCCCCCC/C=C\CCCCCCCCCCCCCCCC/C=C\CCCCCCCCCCCCCCCCCC)C(*)=O

Synonyms: a cis,cis-delta 15,33-3-hydroxy-C52:2-[acyl-carrier-protein]; a cis,cis-delta15,33-3-hydroxy C52:2-[acp]; cis-cis-D15-33-3-hydroxyC52-2-ACPs

MetaCyc cis-cis-D15-33-3-hydroxyC52-2-ACPs

Formed in:
- NADPH + H+ + a cis,cis-delta15,33-3-oxo-C52:2-[acp] <=> NADP + a cis,cis-delta15,33-3-hydroxyC52:2-[acp] (rxn26552, EC 1.1.1.100)
Consumed in:
- a cis,cis-delta15,33-3-hydroxyC52:2-[acp] <=> H2O + a trans-delta2-cis,cis-delta15,33-C52:3-[acp] (rxn26554)